Target: Cx31
Class: ion channel
Family: Connexins and Pannexins
Genes: human GJB3; mouse Gjb3; rat Gjb3

Ligands:
- Endogenous: Ca2+ (inhibitor, non-selective; human; blocked by raising external Ca2+)
- Approved drug: flufenamic acid (inhibitor, non-selective; human)
- carbenoxolone (inhibitor, non-selective; human)
- octanol (inhibitor, non-selective; human)